Transport systems of one family in the Transporter Classification Database (Viral Fusion Pores).

The SARS-CoV has two fusion peptides, one of 19 aas (residues 770 - 788) and the other of 16 aas (residues 873 - 888) in the spike glycoprotein precursor of 1255 aas (Apellániz et al. 2014). The structure of a 34 aa fusion peptide has been determined (PDB 1ZVB). The very hydrophobic C-terminal TMS also appears to be required for fusion (Aliper and Efremov 2023). The Spike (S) glycoprotein cytoplasmic domain is palmitoylated and that palmitoylation has two membrane proximal cysteine clusters I and II that are important for S-mediated cell fusion (Petit et al. 2007). The SARS-CoV E protein has transmembrane domains that increase the mamalian cell membrane permeability (Liao et al. 2006).
Example: Spike glycoprotein of SARS coronavirus [Viruses (Coronaviridae)]
Substrates: molecule
Protein: D3KDM5 - Spike glycoprotein - SARS coronavirus HKU-39849 - 1 TMS

The Coronavirus spike glycoprotein (S-glycoprotein; spike S2 protein of E2peplomer protein of 1363 aas. The fusion peptide isN-terminal and of 19 aas (Apellániz et al. 2014). It is a class I fusion protein.
Example: S2 of bovine coronavirus (BCV) [Viruses (Coronaviridae)]
Substrates: molecule
Protein: S (P25190) - Spike glycoprotein - Bovine coronavirus (strain F15) (BCoV) (BCV) - 1 TMS - Virion membrane / Peripheral membrane protein

Spike (S) protein (partial) of 120 aas
Example: S protein of feline coronavirus [Viruses (Coronaviridae)]
Substrates: molecule
Protein: G5DGB4 - S protein - Feline coronavirus

Spike glycoprotein of 1171 aas.
Example: S-protein of Infectious bronchitis virus
Protein: AHY19811.1 - spike glycoprotein - Infectious bronchitis virus - 2 TMS

Spike glycoprotein of 1353 aas.
Example: S-protein of Pipistrellus bat coronavirus HKU5
Protein: AGP04934.1 - spike glycoprotein - Pipistrellus bat coronavirus HKU5 - 1 TMS

Surface glycoprotein of 1273 aas and at least two TMSs, N- and C-terminal, but several smaller peaks of hydrophobicity that could be TMSs occur inbetween these two. Wrapp et al. 2020. Cai et al. 2020 determined a 3.5-Å-resolution cryo-EM structure of the 2019-nCoV S trimer in the prefusion conformation. The predominant state of the trimer has one of the three receptor-binding domains (RBDs) rotated up in a receptor-accessible conformation. They also provided biophysical and structural evidence that the 2019-nCoV S protein binds angiotensin-converting enzyme 2 (ACE2) with higher affinity than does severe acute respiratory syndrome (SARS)-CoV S. report two cryo-electron microscopy structures derived from a preparation of the full-length S protein, representing its prefusion (2.9-angstrom resolution) and postfusion (3.0-angstrom resolution) conformations, respectively. The spontaneous transition to the postfusion state is independent of target cells. The prefusion trimer has three receptor-binding domains clamped down by a segment adjacent to the fusion peptide. The postfusion structure is strategically decorated by N-linked glycans, suggesting possible protective roles against host immune responses and harsh external conditions (Cai et al. 2020).
Example: Surface glycoprotein of severe acute respiratory syndrome coronavirus 2
Protein: YP_009724390 - YP_009724390.1 surface glycoprotein - Severe acute respiratory syndrome coronavirus 2 - 1 TMS

The surface spike (S) protein of 1353 aas and at least 2 TMSs, N- and C-terminal, but several hydrophobic peaks observed with the central region of this protein could be TMSs.
Example: S protein of betacoronavirus England 1
Protein: YP_007188579 - YP_007188579.1 S protein - Betacoronavirus England 1 - 1 TMS

Name of this entry: The SARS-CoV Fusion Peptide in the Spike Glycoprotein Precursor (SARS-FP) Family (TC 1.G.18).